MNXR205781: reaction in the MetaNetX namespace

Reaction: 15 L-leucine (MNXM1106761) + 3 L-histidine (MNXM1107769) + 4 L-asparagine (MNXM1107821) + 12 L-proline (MNXM114) + 12 L-aspartate (MNXM1364497) + 12 L-threonine (MNXM142) + No description (MNXM1581079) + No description (MNXM1581091) + 17 L-valine (MNXM199) + 10 glycine (MNXM29) + 10 L-glutamine (MNXM37) + 83 ADP (MNXM40333) + 9 L-isoleucine (MNXM728337) + 8 L-serine (MNXM737787) + 3 L-cysteine (MNXM738068) + 4 L-methionine (MNXM738804) + 9 L-arginine (MNXM739527) + 6 L-glutamate (MNXM741173) + 2 L-tryptophan (MNXM741553) + 6 L-phenylalanine (MNXM741664) + 2 L-tyrosine (MNXM76) + 83 phosphate (MNXM9) = Reduced thioredoxin (MNXM1564115) + 83 ATP (MNXM3) + 83 H2O (WATER)
Not balanced or not checked.

The same reaction in each source database:
- VMH HMR_9818: 83 Water + 83 ATP + Reduced thioredoxin => 83 ADP + 83 hydrogenphosphate + 6 L-glutamate + 12 L-aspartate + 1ala_L + 4 L-asparagine + 3 L-cysteine + 10 L-glutamine + 10 Glycine + 8 L-serine + 12 L-threonine + 1lys_L + 9 L-arginine + 4 L-methionine + 3 L-histidine + 2 L-tyrosine + 9 L-isoleucine + 15 L-leucine + 2 L-tryptophan + 6 L-phenylalanine + 12 L-proline + 17 L-valine
